Organism: Homo sapiens

Regulation collected from pathway and interaction resources:
CASP3 (Caspase-3) activates [this gene product] [HPRD, Wang; PMID 10608812]
HUNK (Hormonally up-regulated neu tumor-associated kinase) acts on [this gene product] [HPRD, PhosphoPoint; PMID 11129044]
PRKD1 (Serine/threonine-protein kinase D1) activates [this gene product] [HPRD, PhosphoSite, REACH, RLIMS-P, SIGNOR, Sparser, iPTMnet, phosphoELM; PMID 22975325]
E2F4 (Transcription factor E2F4) regulates transcription of [this gene product] [HTRIdb; PMID 17531812]
ESR1 (Estrogen receptor) regulates transcription of [this gene product] [HTRIdb; PMID 18414489]
hsa-miR-373-3p targets the mRNA of [this gene product] [miRTarBase; PMID 21271679]
Phosphorylation at Ser407 by PRKD1 [HPRD, PhosphoSite, REACH, RLIMS-P, SIGNOR, Sparser, phosphoELM; PMID 22975325]
Binding partners, no direction known: AP1G1 [HINT, HPRD, Lit-BM-17, SPIKE; PMID 12042876, 12505986, 14665628, 10747088, 11387476, 14973137, 17145710]; AP1G2 [HINT, HPRD, Lit-BM-17, SPIKE; PMID 12505986, 14665628, 16713569]; GGA1 [HINT, HPRD, IntAct, Lit-BM-17, SPIKE; PMID 12505986, 14637142, 14665628, 15143060, 15457209, 16473621, 10747088, 14636058, 17145710]; GGA2 [HINT, HPRD, IntAct, Lit-BM-17, SPIKE; PMID 10747088, 12505986, 14665628, 16473621, 33961781, 11387476, 14636058, 17145710]; GGA3 [HINT, HPRD, IntAct, Lit-BM-17, SPIKE; PMID 12505986, 12858162, 14665628, 16473621, 37100772, 17145710]; RAB4A [HINT, HPRD, HuRI, Lit-BM-17, Wang; PMID 10720461, 26430212, 9524117, 11788822]; [this gene product] [HINT, HPRD, Lit-BM-17; PMID 15378032, 15457209, 24957337, 9524117]; YWHAG [DOMINO, HINT, HPRD, IntAct, SPIKE; PMID 15324660, 17353931, 33961781, 35271311, 17145710]; YWHAQ [HINT, IntAct, SPIKE; PMID 17353931, 33961781, 17145710]

Intercellular roles and location: intracellular, ligand

Target: RABEP1
Identifier: Q15276
Protein name: Rab GTPase-binding effector protein 1